Reaction: (2E)-4-hydroxy-3-methylbut-2-enyl diphosphate (MNXM1370498) + H(+) (MNXM1) + NADPH (MNXM738702) = NADP(+) (MNXM5) + isopentenyl diphosphate (MNXM83) + H2O (WATER)
Mass and charge balanced.
Compounds:
- (2E)-4-hydroxy-3-methylbut-2-enyl diphosphate (MNXM1370498; chebi:128753), C5H9O8P2, charge -3, SMILES C/C(=C\COP(=O)([O-])OP(=O)([O-])[O-])CO
- H(+) (MNXM1; mnx:PROTON), H, charge 1, SMILES [H+]
- NADPH (MNXM738702; chebi:57783), C21H26N7O17P3, charge -4, SMILES NC(=O)C1=CN([C@@H]2O[C@H](COP(=O)([O-])OP(=O)([O-])OC[C@H]3O[C@@H](N4C=NC5=C4N=CN=C5N)[C@H](OP(=O)([O-])[O-])[C@@H]3O)[C@@H](O)[C@H]2O)C=CC1
- NADP(+) (MNXM5; chebi:58349), C21H25N7O17P3, charge -3, SMILES NC(=O)C1=CC=C[N+]([C@@H]2O[C@H](COP(=O)([O-])OP(=O)([O-])OC[C@H]3O[C@@H](N4C=NC5=C4N=CN=C5N)[C@H](OP(=O)([O-])[O-])[C@@H]3O)[C@@H](O)[C@H]2O)=C1
- isopentenyl diphosphate (MNXM83; chebi:128769), C5H9O7P2, charge -3, SMILES C=C(C)CCOP(=O)([O-])OP(=O)([O-])[O-]
- H2O (WATER; mnx:WATER), H2O, charge 0, SMILES [H]O[H]

The same reaction in each source database:
- ModelSEED: NADPH + H+ + 1-Hydroxy-2-methyl-2-butenyl 4-diphosphate = H2O + NADP + Isopentenyldiphosphate
- ModelSEED: H2O + NADP + Isopentenyldiphosphate = NADPH + H+ + 1-Hydroxy-2-methyl-2-butenyl 4-diphosphate

Names: isopentenyl-diphosphate:NAD(P)+ oxidoreductase; (E)-4-hydroxy-3-methylbut-2-en-1-yl diphosphate reductase; 4-hydroxy-3-methylbut-2-enyl diphosphate reductase; HMBPP reductase; IspH; LytB; LytB/IspH; R05884; isopentenyl-diphosphate:NADP+ oxidoreductase; ISPH2-RXN.d.metaexp.NADP_NADPH
EC numbers: 1.17.1.2 (Transferred entry: 1.17.7.4)
Source identifiers: ModelSEED rxn04113, ModelSEED rxn19956
MetaNetX MNXR195469
